Automatic matches of the figure's words to Homo sapiens gene names (unchecked): PGF, VEGFB, VEGFC, IGF2, VEGFA, VEGFD

Caption: (A) Non-ligand mediated signaling (mutational activation). Mutations in PTCH1, SMO, SUFU or amplification of GLI1 have all been reported in human cacners. i. Loss of PTCH1 activity may increase Hh pathway activity. ii. Overexpression or activating mutations in SMO are also depicted. (B) Ligand mediated autocrine signaling. Tumor cells produce Hh ligand that stimulates Hh pathway activity in tumor cells. (C) Ligand mediated paracrine signaling. Non-malignant stromal cells produces Hh ligand required by tumor cells for growth and survival. (D) Ligand mediated paracrine signaling. Tumor cells produce Hh ligand that activates Hh signaling in non-malignant stromal and endothelial cells. This results in the production of unknown factors within the microenvironment that ultimately supports tumor cell growth and survival as well as angiogenesis.
Paper: Targeting Hedgehog - a Cancer Stem Cell Pathway. Akil Merchant, et al. Clin Cancer Res. ;16(12):3130-3140. PMC2888641, F2
Pathway figure: Targeting Hedgehog - a Cancer Stem Cell Pathway
